A KEGG ortholog group

Reactions catalysed
GTP + IMP + L-Aspartate <=> GDP + Orthophosphate + N6-(1,2-Dicarboxyethyl)-AMP (R01135)

Pathways
Purine metabolism (map00230)
Alanine, aspartate and glutamate metabolism (map00250)
Metabolic pathways (map01100)
Nucleotide metabolism (map01232)
Biosynthesis of cofactors (map01240)

Modules
Adenine ribonucleotide biosynthesis, IMP => ADP,ATP (M00049)

Diseases
Distal myopathy (H00594)

Functional classification
Enzymes > 6. Ligases > 6.3  Forming carbon-nitrogen bonds > 6.3.4  Other carbon-nitrogen ligases > 6.3.4.4  this ortholog

The ortholog described above: adenylosuccinate synthase
KEGG ortholog K01939
Symbol: purA, ADSS
EC: 6.3.4.4

Genes in model organisms
Homo sapiens (human): ADSS1, ADSS2
Mus musculus (house mouse): Adss1, Adss2
Drosophila melanogaster (fruit fly): Adss
Caenorhabditis elegans (nematode): adss-1
Saccharomyces cerevisiae (budding yeast): ADE12
Arabidopsis thaliana (thale cress): ADSS
Escherichia coli K-12 MG1655: purA
Bacillus subtilis subsp. subtilis 168: purA
Rattus norvegicus (rat): Adss2, Adss1
Danio rerio (zebrafish): adss2l, adss1, adss2
Schizosaccharomyces pombe (fission yeast): ade2
Oryza sativa japonica (Japanese rice): OsJ_09613, OsJ_12227
Mycobacterium tuberculosis H37Rv: purA
Pseudomonas aeruginosa PAO1: purA
Synechocystis sp. PCC 6803: purA

Cross-references
COG: COG0104
GO: 0004019

References
Powell SM et al. Cloning and characterization of the cDNA encoding human adenylosuccinate synthetase. FEBS Lett 303:4-10 (1992) PMID:1592113
